NAD metabolism (BRENDA pathway; reactions matched in BKMS-react)

1. ATP + deamido-NAD+ + L-glutamine + H2O = AMP + diphosphate + NAD+ + L-glutamate
   enzyme: NAD+ synthase (EC 6.3.1.5) [Escherichia coli K-12 nadE; Bacillus subtilis subsp. subtilis str. 168 nadE]; NAD+ synthase (glutamine-hydrolysing) (EC 6.3.5.1) [Homo sapiens NADSYN1; Mus musculus Nadsyn1; Saccharomyces cerevisiae S288C QNS1; Arabidopsis thaliana At1g55090]
   note: natural substrates, nucleotide
   ids: KEGG R00257; MetaCyc NAD-SYNTH-GLN-RXN; BRENDA BR147
2. beta-nicotinamide D-ribonucleotide + H2O = D-ribose 5-phosphate + nicotinamide
   enzyme: NMN nucleosidase (EC 3.2.2.14); ADP-ribosyl cyclase/cyclic ADP-ribose hydrolase (EC 3.2.2.6) [Homo sapiens BST1, CD38, IL18RAP, IL18R1, IL1RAP, IL1R1, IL1RL1, IL1RL2, IL1RAPL1, IL1RAPL2, SARM1; Mus musculus Bst1, Cd38, Il18rap, Il18r1, Il1rap, Il1r1, Il1rl1, Il1rl2, Il1rapl1, Il1rapl2, Sarm1; Arabidopsis thaliana ADR2, CHL1, CHS1, CSA1, DSC1, DSC2, LAZ5, PP2A5, PP2A6, PP2A8, RBA1, RLM1A; Bacillus subtilis subsp. subtilis str. 168 yddK]
   note: natural substrates, nucleotide
   ids: KEGG R01270; MetaCyc NMNNUCLEOSID-RXN; BRENDA BR19226
3. beta-nicotinamide D-ribonucleotide + H2O = beta-nicotinate D-ribonucleotide + NH3
   enzyme: nicotinamide-nucleotide amidase (EC 3.5.1.42) [Escherichia coli K-12 pncC]
   note: natural substrates, nucleotide
   ids: KEGG R02322; MetaCyc NMNAMIDOHYDRO-RXN; BRENDA BR22692
4. NAD(H) + H2O = AMP + NMN(H)
   enzyme: FAD diphosphatase (EC 3.6.1.18) [Homo sapiens FLAD1, NUDT6; Mus musculus Flad1, Nudt6; Saccharomyces cerevisiae S288C FPY1; Arabidopsis thaliana NUDT23]; NAD+ diphosphatase (EC 3.6.1.22) [Homo sapiens FLAD1, NUDT12, NUDT13, NUDT6; Mus musculus Flad1, Nudt12, Nudt13, Nudt6; Saccharomyces cerevisiae S288C NPY1; Escherichia coli K-12 nudC; Arabidopsis thaliana NUDT10, NUDT19, NUDT1, NUDT2, NUDT4, NUDT6, NUDT7]; UDP-sugar diphosphatase (EC 3.6.1.45) [Escherichia coli K-12 ushA]; 8-oxo-dGTP diphosphatase (EC 3.6.1.55) [Escherichia coli K-12 mutT; Arabidopsis thaliana NUDT1; Bacillus subtilis subsp. subtilis str. 168 mutT, ytkD]; nucleotide diphosphatase (EC 3.6.1.9) [Homo sapiens ASMTL, ENPP1, ENPP3, NUDT15; Mus musculus Enpp1, Enpp3, Nudt15; Saccharomyces cerevisiae S288C NPP1, NPP2, YOR111W; Escherichia coli K-12 yhdE, nudI; Bacillus subtilis subsp. subtilis str. 168 maf]
   note: natural substrates
   ids: MetaCyc RXN0-4401; SABIO-RK 10186; BRENDA BR22763
5. L-aspartate + O2 = iminosuccinate + H2O2
   enzyme: L-aspartate oxidase (EC 1.4.3.16) [Escherichia coli K-12 nadB; Arabidopsis thaliana AO; Bacillus subtilis subsp. subtilis str. 168 nadB]
   note: iminoaspartate can either be hydrolysed (see R00357) or can be used by ec 2.5.1.72 (see R04292); natural substrates
   ids: KEGG R00481; MetaCyc L-ASPARTATE-OXID-RXN; BRENDA BR36878,BS441340
6. ATP + nicotinamide ribonucleotide = diphosphate + NAD+
   enzyme: ribosylnicotinamide kinase (EC 2.7.1.22) [Homo sapiens NMRK1, NMRK2; Mus musculus Nmrk1, Nmrk2; Saccharomyces cerevisiae S288C NRK1; Escherichia coli K-12 nadR]; nicotinamide-nucleotide adenylyltransferase (EC 2.7.7.1) [Homo sapiens NMNAT1, NMNAT2, NMNAT3; Mus musculus Nmnat1, Nmnat2, Nmnat3; Saccharomyces cerevisiae S288C NMA1, NMA2, POF1; Escherichia coli K-12 nadR; Arabidopsis thaliana NMNAT]; nicotinate-nucleotide adenylyltransferase (EC 2.7.7.18) [Homo sapiens NMNAT1, NMNAT2, NMNAT3; Mus musculus Nmnat1, Nmnat2, Nmnat3; Saccharomyces cerevisiae S288C NMA1, NMA2; Escherichia coli K-12 nadD; Arabidopsis thaliana NMNAT; Bacillus subtilis subsp. subtilis str. 168 nadD]
   note: natural substrates
   ids: KEGG R00137; MetaCyc 2.7.7.1-RXN; SABIO-RK 706; BRENDA BR47858
7. glycerone phosphate + iminosuccinate = pyridine-2,3-dicarboxylate + 2 H2O + phosphate
   enzyme: quinolinate synthase (EC 2.5.1.72) [Escherichia coli K-12 nadA; Arabidopsis thaliana QS; Bacillus subtilis subsp. subtilis str. 168 nadA]
   note: natural substrates
   ids: KEGG R04292; MetaCyc QUINOLINATE-SYNTHA-RXN; BRENDA BR48966
8. nicotinamide mononucleotide + H2O = nicotinamide riboside + phosphate
   enzyme: NAD+ diphosphatase (EC 3.6.1.22) [Homo sapiens FLAD1, NUDT12, NUDT13, NUDT6; Mus musculus Flad1, Nudt12, Nudt13, Nudt6; Saccharomyces cerevisiae S288C NPY1; Escherichia coli K-12 nudC; Arabidopsis thaliana NUDT10, NUDT19, NUDT1, NUDT2, NUDT4, NUDT6, NUDT7]; UDP-sugar diphosphatase (EC 3.6.1.45) [Escherichia coli K-12 ushA];  (EC 3.1.3); acid phosphatase (EC 3.1.3.2) [Homo sapiens ACP7, ACP5, ACP1, ACP2, ACP3; Mus musculus Acp7, Acp5, Acp1, Acp2, Acp3; Saccharomyces cerevisiae S288C PHO3, PHO5, PHO11, PHO12, DIA3, LTP1; Escherichia coli K-12 aphA; Arabidopsis thaliana PAP10, PAP11, PAP12, PAP13, PAP15, PAP17, PAP18, PAP19, PAP20, PAP21, PAP22, PAP23]; 5'-nucleotidase (EC 3.1.3.5) [Homo sapiens NT5C1A, NT5C1B, NT5C3A, NT5C3B, NT5C2, NT5E, ACP3; Mus musculus Nt5c1a, Nt5c1b, Nt5c3a, Nt5c3b, Nt5c2, Nt5e, Acp3; Saccharomyces cerevisiae S288C SMN1; Escherichia coli K-12 nagD, surE, ushA, yjjG, yrfG; Bacillus subtilis subsp. subtilis str. 168 yfkN, suhB, yutF]
   note: natural substrates, nucleotide
   ids: KEGG R02323; MetaCyc RXN-5841; BRENDA BS392887
9. NAD+ + (ADP-D-ribosyl)n-acceptor = nicotinamide + (ADP-D-ribosyl)n+1-acceptor + H+
   enzyme: NAD+ ADP-ribosyltransferase (EC 2.4.2.30) [Homo sapiens PARP1, PARP2, TNKS, TNKS2; Mus musculus Parp1, Parp2, Tnks, Tnks2; Arabidopsis thaliana PARP1, PARP2]; NAD+-protein-arginine ADP-ribosyltransferase (EC 2.4.2.31) [Homo sapiens ART1, ART3, ART4, ART5; Mus musculus Art1, Art2a, Art2b, Art3, Art4, Art5]
   note: natural substrates, generic
   ids: KEGG R04176; MetaCyc NAD+-ADP-RIBOSYLTRANSFERASE-RXN; BRENDA BR47504
10. nicotinamide + H2O = nicotinate + NH3
   enzyme: aryl-acylamidase (EC 3.5.1.13); nicotinamidase (EC 3.5.1.19) [Saccharomyces cerevisiae S288C PNC1; Escherichia coli K-12 pncA; Arabidopsis thaliana NIC1, NIC2, NIC3]; amidase (EC 3.5.1.4) [Saccharomyces cerevisiae S288C AMD2; Arabidopsis thaliana AMI1, At4g34880]
   note: natural substrates
   ids: KEGG R01268; MetaCyc NICOTINAMID-RXN; BRENDA BR26099
11. beta-nicotinate D-ribonucleotide + diphosphate + CO2 = pyridine-2,3-dicarboxylate + 5-phospho-alpha-D-ribose 1-diphosphate
   enzyme: nicotinate-nucleotide diphosphorylase (carboxylating) (EC 2.4.2.19) [Homo sapiens QPRT; Mus musculus Qprt; Saccharomyces cerevisiae S288C BNA6; Escherichia coli K-12 nadC; Arabidopsis thaliana QPT; Bacillus subtilis subsp. subtilis str. 168 nadC]
   note: natural substrates
   ids: KEGG R03348; MetaCyc QUINOPRIBOTRANS-RXN; SABIO-RK 3155; BRENDA BR47506
12. ATP + beta-nicotinate D-ribonucleotide = diphosphate + deamido-NAD+
   enzyme: nicotinamide-nucleotide adenylyltransferase (EC 2.7.7.1) [Homo sapiens NMNAT1, NMNAT2, NMNAT3; Mus musculus Nmnat1, Nmnat2, Nmnat3; Saccharomyces cerevisiae S288C NMA1, NMA2, POF1; Escherichia coli K-12 nadR; Arabidopsis thaliana NMNAT]; nicotinate-nucleotide adenylyltransferase (EC 2.7.7.18) [Homo sapiens NMNAT1, NMNAT2, NMNAT3; Mus musculus Nmnat1, Nmnat2, Nmnat3; Saccharomyces cerevisiae S288C NMA1, NMA2; Escherichia coli K-12 nadD; Arabidopsis thaliana NMNAT; Bacillus subtilis subsp. subtilis str. 168 nadD]
   note: natural substrates
   ids: KEGG R03005; MetaCyc NICONUCADENYLYLTRAN-RXN; SABIO-RK 11646,2857; BRENDA BR47865
13. nicotinate + 5-phospho-alpha-D-ribose 1-diphosphate + ATP + H2O = beta-nicotinate D-ribonucleotide + diphosphate + ADP + phosphate
   enzyme: nicotinate phosphoribosyltransferase (EC 6.3.4.21) [Homo sapiens NAPRT; Mus musculus Naprt; Saccharomyces cerevisiae S288C NPT1; Escherichia coli K-12 pncB; Arabidopsis thaliana NAPRT1, NAPRT2; Bacillus subtilis subsp. subtilis str. 168 pncB]
   note: natural substrates, nucleotide
   ids: KEGG R01724; MetaCyc NICOTINATEPRIBOSYLTRANS-RXN; BRENDA BR47484
14. ATP + deamido-NAD+ + NH3 = AMP + diphosphate + NAD+
   enzyme: NAD+ synthase (EC 6.3.1.5) [Escherichia coli K-12 nadE; Bacillus subtilis subsp. subtilis str. 168 nadE]; NAD+ synthase (glutamine-hydrolysing) (EC 6.3.5.1) [Homo sapiens NADSYN1; Mus musculus Nadsyn1; Saccharomyces cerevisiae S288C QNS1; Arabidopsis thaliana At1g55090]
   note: natural substrates
   ids: KEGG R00189; MetaCyc NAD-SYNTH-NH3-RXN; SABIO-RK 13688; BRENDA BR96
15. NAD+ + H2O = ADP-D-ribose + nicotinamide + H+
   enzyme:  NAD+ glycohydrolase (EC 3.2.2.5) [Homo sapiens SIRAL1, SIRAL2; Mus musculus Art2a, Art2b, Siral1, Siral2]; ADP-ribosyl cyclase/cyclic ADP-ribose hydrolase (EC 3.2.2.6) [Homo sapiens BST1, CD38, IL18RAP, IL18R1, IL1RAP, IL1R1, IL1RL1, IL1RL2, IL1RAPL1, IL1RAPL2, SARM1; Mus musculus Bst1, Cd38, Il18rap, Il18r1, Il1rap, Il1r1, Il1rl1, Il1rl2, Il1rapl1, Il1rapl2, Sarm1; Arabidopsis thaliana ADR2, CHL1, CHS1, CSA1, DSC1, DSC2, LAZ5, PP2A5, PP2A6, PP2A8, RBA1, RLM1A; Bacillus subtilis subsp. subtilis str. 168 yddK];  (EC 3.5.1); NAD+ ADP-ribosyltransferase (EC 2.4.2.30) [Homo sapiens PARP1, PARP2, TNKS, TNKS2; Mus musculus Parp1, Parp2, Tnks, Tnks2; Arabidopsis thaliana PARP1, PARP2]
   note: natural substrates
   ids: KEGG R00102; MetaCyc NADNUCLEOSID-RXN,RXN-13859; SABIO-RK 683; BRENDA BR16043
16. NADPH + NAD+ = NADP+ + NADH
   enzyme: NAD(P)+ transhydrogenase (Si-specific) (EC 1.6.1.1) [Escherichia coli K-12 sthA]; NAD(P)+ transhydrogenase (Re/Si-specific) (EC 1.6.1.2); NAD(P)+ transhydrogenase (EC 1.6.1.3); proton-translocating NAD(P)+ transhydrogenase (EC 7.1.1.1) [Homo sapiens NNT; Mus musculus Nnt; Escherichia coli K-12 pntA, pntB]
   note: specific for the B-faces of both NADP+ and NAD+ (ec 1.6.1.1)   specific for the B-face of NADP+ and the A-face of NAD+ (ec 1.6.1.2); natural substrates
   ids: KEGG R00112; MetaCyc PYRNUTRANSHYDROGEN-RXN,TRANS-RXN0-277; SABIO-RK 692; BRENDA BR36919
17. ATP + NAD+ = ADP + NADP+
   enzyme: NAD+ kinase (EC 2.7.1.23) [Homo sapiens NADK2, NADK; Mus musculus Nadk2, Nadk; Saccharomyces cerevisiae S288C UTR1; Escherichia coli K-12 nadK; Arabidopsis thaliana NADK1, NADK2, NADKC; Bacillus subtilis subsp. subtilis str. 168 ppnKA, nadK2]; NAD+ 3'-kinase (EC 2.7.1.236);  (EC 2.7.1.M29)
   note: natural substrates
   ids: KEGG R00104; MetaCyc NAD-KIN-RXN,RXN-22703; SABIO-RK 47; BRENDA BR47763,BR53427
Gene names in square brackets are Swiss-Prot proteins with that EC number.